Ccnd2: innate immunity interactions
Curated in InnateDB. Organism: Mus musculus.

- Sox2 interacts with Ccnd2 (physical association; Ccnd2 dna). chromatin immunoprecipitation assay, squamous epithelial cell, squamous cell carcinoma cell, PMID 24909994